Pathway figure: Novel Small Molecule Therapeutics for Sickle Cell Disease: Nitric Oxide, Carbon Monoxide, Nitrite, and Apolipoprotein A-I
Paper: Novel Small Molecule Therapeutics for Sickle Cell Disease: Nitric Oxide, Carbon Monoxide, Nitrite, and Apolipoprotein A-I. Gregory J. Kato. Hematology Am Soc Hematol Educ Program. :186-192. PMC2778246, F1

Caption: In this pathway, ordinarily, l-arginine is converted by the isoforms of nitric oxide synthase (NOS) to citrulline plus nitric oxide (NO), which then diffuses to the smooth muscle cell, where NO binds to its principal receptor, soluble guanylyl cyclase (sGC), which in turn, converts guanosine triphosphate (GTP) into cyclic guanosine monophosphate (cGMP), inducing vascular smooth muscle relaxation and vasodilation through multiple mechanisms (; see Color Figures, page 500). Counter-regulation is provided in pulmonary and penile vascular smooth muscle by phosphodiesterase-5 (PDE5), which hydrolyzes cGMP to 5′GMP. Attempts are being made to target each of these steps in recent or ongoing clinical trials.
